Ortholog: N-acetyllactosaminide beta-1,3-N-acetylglucosaminyltransferase
KEGG ortholog K00741
Symbol: B3GNT2
EC: 2.4.1.149

[Reactions catalysed]
- UDP-N-acetyl-alpha-D-glucosamine + beta-D-Galactosyl-(1->4)-N-acetyl-beta-D-glucosaminyl-(1->3)-beta-D-galactosyl-(1->4)-beta-D-glucosyl-(1<->1)-ceramide <=> UDP + N-Acetyl-D-glucosaminyl-1,3-beta-D-galactosyl-1,4-N-acetyl-beta-D-glucosaminyl-1,3-beta-D-galactosyl-1,4-beta-D-glucosylceramide (R04659)
- UDP-N-acetyl-D-glucosamine + nLc6Cer <=> UDP + nLc7Cer (R05974)
- UDP-N-acetyl-D-glucosamine + Paragloboside <=> UDP + nLc5Cer (R05975)

[Pathways]
- Glycosaminoglycan biosynthesis - keratan sulfate (map00533)
- Glycosphingolipid biosynthesis - lacto and neolacto series (map00601)
- Metabolic pathways (map01100)

[Functional classification]
- KEGG Orthology (KO) > Brite Hierarchies > Protein families: metabolism > Glycosyltransferases
- Enzymes > 2. Transferases > 2.4  Glycosyltransferases > 2.4.1  Hexosyltransferases > 2.4.1.149  N-acetyllactosaminide beta-1,3-N-acetylglucosaminyltransferase
- Glycosyltransferases > Glycan extension > Type 2 chain/Poly-N-acetyllactosamine
- Glycosyltransferase reactions [br08203.html] > N-Acetylglucosaminyltransferase reactions

[Genes in model organisms]
- Homo sapiens (human): B3GNT2, B4GAT1
- Mus musculus (house mouse): B3gnt2
- Rattus norvegicus (rat): B3gnt2
- Danio rerio (zebrafish): si:dkey-175m17.6, b3gnt2a, si:dkey-160o24.3, n-acetyllactosaminide beta-1, b3gnt2b

[Cross-references]
- GO: 0008532
- CAZy: GT31

[References]
- Shiraishi N et al. Identification and characterization of three novel beta 1,3-N-acetylglucosaminyltransferases structurally related to the beta 1,3-galactosyltransferase family. J Biol Chem 276:3498-507 (2001) doi:10.1074/jbc.M004800200
